Pathway figure: Arginine catabolism by the ADC pathway and the routes of putrescine synthesis
Paper: Arginine Catabolism and the Arginine Succinyltransferase Pathway in Escherichia coli. Barbara L. Schneider, et al. J Bacteriol. 1998 Aug;180(16):4278-4286. PMC107427, F1
Automatic matches of the figure's words to Homo sapiens gene names (unchecked): TCFL5
